Relations of Homo sapiens B3GNT9 in Comparative Toxicogenomics Database, through Pathway Commons
Gene-to-gene relations here were derived automatically, often by joining two papers through a shared chemical. They need not mean that one gene acts on the other.

B3GNT9 has its expression controlled by INS [PMID 28628672]; PPARA [PMID 19710929].
B3GNT9 is affected by 3-isobutyl-1-methyl-7H-xanthine [PMID 28628672]; all-trans-retinoic acid [PMID 23724009]; aristolochic acid A [PMID 33212167]; benzo[a]pyrene [PMID 27901495]; bisphenol A [PMID 28628672]; copper(II) sulfate [PMID 19549813]; cyclosporin A [PMID 27989131]; dexamethasone [PMID 28628672]; doxorubicin [PMID 29803840]; entinostat [PMID 27188386]; indometacin [PMID 28628672]; lead(0) [PMID 28903495]; methotrexate [PMID 17379860]; niclosamide [PMID 36318118]; paracetamol [PMID 26690555]; pirinixic acid [PMID 19710929]; valproic acid [PMID 29154799].